MNXR177081: RXN-8117.c

Reaction: hexane-6-ol-1,3,4,6-tetracarboxylate = HTCA + H2O
Not balanced or not checked.
Compounds:
- hexane-6-ol-1,3,4,6-tetracarboxylate (MNXM526253; seedM:cpd24815), C10H10O9, charge -4, SMILES O=C([O-])CCC(C(=O)[O-])C(CC(O)C(=O)[O-])C(=O)[O-]
- HTCA (MNXM527195; seedM:cpd24816), C10H11O8, charge -3, SMILES O=C([O-])CCC(C(=O)[O-])C(CCC(=O)[O-])C(=O)O
- H2O (WATER; mnx:WATER), H2O, charge 0, SMILES [H]O[H]

The same reaction in each source database:
- ModelSEED rxn24626 (RXN-8117.c): 2 H+ + hexane-6-ol-1,3,4,6-tetracarboxylate = H2O + HTCA
